Automatic matches of the figure's words to Homo sapiens gene names (unchecked): BDNF, PRKCZ, CREBBP, PLCE1, TH, DKK1, LRP5, GRIN2A, NES, CACNA1H

Caption: The differentially methylated pathways, identified from the analysis of the DMPs, showed overlap in the Cav1.2-PKA-CREB and DKK1/LRP5-PKC-CREB signaling pathway (nonresponder in red bar, responder in blue bar on the side windows).
Paper: Longitudinal genome-wide methylation study of PTSD treatment using prolonged exposure and hydrocortisone. Ruoting Yang, et al. Transl Psychiatry. 2021;11:398. PMC8289875, F2
Pathway figure: Longitudinal genome-wide methylation study of PTSD treatment using prolonged exposure and hydrocortisone
